Organism: Homo sapiens
Source: PhosphoSitePlus regulatory sites

Modified sites with a known effect (14):
- S28 phosphorylation: PSTSRRFsPPSSSLQ | process: transcription, altered | PMID 19264160
- S43 phosphorylation: PGKMSDVsPVVAAQQ | function: molecular association, regulation | protein binding: osterix (induced) | PMID 25122769
- S118 phosphorylation: AELVRTDsPNFLCSV | domain Runt | function: protein degradation; protein stabilization; molecular association, regulation; activity, inhibited | process: cell differentiation, inhibited; cell differentiation, induced; transcription, inhibited; transcription, altered | protein binding: CBFB (disrupted) | other binding: DNA (induced) | note: regulate maintenance of osteogenesis and abrogation of adipogenesis; phosphorylation of this site inhibits osteoblastic cell differentiation | PMID 12231506; 16443755; 22247071; 29988028
- S196 phosphorylation: GRSGRGKsFTLTITV | domain Runt | function: molecular association, regulation | process: transcription, induced | other binding: DNA (induced) | note: induction of MMP3 and MMP9 transcription, invasion of breast cancer cells | PMID 23389849
- T198 phosphorylation: SGRGKSFtLTITVFT | domain Runt | function: molecular association, regulation | process: transcription, induced | other binding: DNA (induced) | note: induction of MMP3 and MMP9 transcription, invasion of breast cancer cells | PMID 23389849
- T200 phosphorylation: RGKSFTLtITVFTNP | domain Runt | function: molecular association, regulation | process: transcription, induced | other binding: DNA (induced) | note: induction of MMP3 and MMP9 transcription, invasion of breast cancer cells | PMID 23389849
- S275 phosphorylation: PSLNSAPsPFNPQGQ | function: molecular association, regulation | protein binding: osterix (induced) | PMID 25122769
- S294 phosphorylation: DPRQAQSsPPWSYDQ | process: transcription, induced | PMID 19801668
- S312 phosphorylation: SYLSQMTsPSIHSTT | function: molecular association, regulation | process: transcription, induced | protein binding: osterix (induced) | PMID 19801668; 25122769; 27687725
- S340 phosphorylation: TDVPRRIsDDDTATS | process: transcription, altered | PMID 19264160
- S347 phosphorylation: SDDDTATsDFCLWPS | process: cell differentiation, inhibited; transcription, inhibited; transcription, altered | note: in C2C12 cells | PMID 19264160; 30910359
- S378 phosphorylation: SDPRQFPsISSLTES | process: cell differentiation, inhibited; transcription, inhibited | note: in C2C12 cells | PMID 30910359
- S451 phosphorylation: MVPGGDRsPSRMLPP | domain RunxI | process: transcription, inhibited | note: decreased PDK4 levels, induces cell viability | PMID 32009983
- S465 phosphorylation: MVPGGDRsPSRMLPP | domain RunxI | function: molecular association, regulation | process: cell cycle regulation; cell motility, induced; cell growth, induced; cell differentiation, induced; transcription, altered; cell growth, altered | other binding: DNA (induced) | PMID 16407259; 21913213

Protein: RUNX2 (RUNX family transcription factor 2)
Protein type: DNA-binding; Transcription factor
UniProt: Q13950
